Ortholog: metal regulatory transcription factor 1
KEGG ortholog K23317
Symbol: MTF1

Functional classification
- KEGG Orthology (KO) > Brite Hierarchies > Protein families: genetic information processing > Transcription factors
- Transcription factors > Eukaryotic type > Zinc finger > Cys2His2 others

Genes in model organisms
- Homo sapiens (human): MTF1
- Mus musculus (house mouse): Mtf1
- Drosophila melanogaster (fruit fly): MTF-1
- Rattus norvegicus (rat): Mtf1
- Danio rerio (zebrafish): mtf1

References
- Brugnera E et al. Cloning, chromosomal mapping and characterization of the human metal-regulatory transcription factor MTF-1. Nucleic Acids Res 22:3167-73 (1994) PMID:8065932
